Transcription factor: ZNF184 (zinc finger protein 184)
Species: Homo sapiens
Database: CollecTRI
Content: signed transcription factor to target gene interactions collected from curated and text-mined resources

Targets with no sign in the literature, counted as activated by default (1):
- CDKN2A (cyclin dependent kinase inhibitor 2A): HTRI; PMID 19340300
